Caption: Genetic diagram of the core ethylene signaling pathway. The ethylene signal represses the function of the five ethylene receptor genes (ETHYLENE RESPONSE1 [ETR1], ETHYLENE RESPONSE SENSOR1 [ERS1], ETR2, ETHYLENE INSENSITIVE4 [EIN4], and ERS2), which otherwise repress ethylene responses through the negative regulator CONSTITUTIVE RESPONSE1 (CTR1). Ethylene responses are positively regulated by EIN2, EIN3, and downstream primary and secondary ethylene-responsive genes, such as ETHYLENE RESPONSE FACTOR1 (ERF1). Representative seeding phenotypes in the triple response assay (ethylene insensitivity or constitutive ethylene response) are shown for the dominant gain-of-function mutations in the ethylene receptor genes and the loss-of-function mutations in CTR1, EIN2, and EIN3/ETHYLENE INSENSITIVE3-LIKE1 (EIL1). Arrows indicate activation, and T-bars indicate repression of the pathway.
Paper: Mechanistic Insights in Ethylene Perception and Signal Transduction. Chuanli Ju, et al. Plant Physiol. 2015 Sep;169(1):85-95. PMC4577421, F1
Pathway figure: Genetic diagram of the core ethylene signaling pathway
